Protein FecR (fecR, b4292, UniProt P23485)

Organism: Escherichia coli K-12 MG1655
General function: response to stimulus
Specific function: Regulation of iron dicitrate transport. In the absence of citrate FecR inactivates fecI. FecR is probably a sensor that recognizes iron dicitrate in the periplasm.

Gene Ontology
Function: ion transport; iron ion homeostasis; periplasmic space; response to stimulus